Uric Acid (part 1 of 2)
Rattus norvegicus, Comparative Toxicogenomics Database, MeSH D014527

Uric Acid results in increased expression of protein:
- Acta2, Col1a1, Havcr1, Il17a, Il6 (PMID 37815028)
- Il18, Nlrp3, Pycard, Txnip (PMID 37555854)
- Arg1, Nos2 (PMID 33894285)
- Il1b, Tnf (PMID 19655406)
- Ccl2 (PMID 16113518)
- Khk (PMID 30651350)

Uric Acid results in increased expression of mRNA:
- Acta2, Col1a1, Il6 (PMID 37815028)
- Il1b, Tnf (PMID 19655406)

Uric Acid results in increased phosphorylation of protein:
- Jak2, Rela, Stat3 (PMID 33894285)

Uric Acid results in decreased expression of protein:
- Nfkbia (PMID 33894285)

Interactions in context:
- IL17A protein affects the reaction [Uric Acid results in increased expression of ACTA2 mRNA] (PMID 37815028)
- IL17A protein affects the reaction [Uric Acid results in increased expression of ACTA2 protein] (PMID 37815028)
- Colchicine promotes the reaction [Uric Acid results in increased expression of ARG1 protein] (PMID 33894285)
- simiaowan promotes the reaction [Uric Acid results in increased expression of ARG1 protein] (PMID 33894285)
- Colchicine inhibits the reaction [Uric Acid results in increased expression of and results in increased cleavage of CASP1 protein] (PMID 37555854)
- evodiamine inhibits the reaction [Uric Acid results in increased expression of and results in increased cleavage of CASP1 protein] (PMID 37555854)
- Uric Acid results in increased expression of and results in increased cleavage of CASP1 protein (PMID 37555854)
- Probenecid inhibits the reaction [Uric Acid results in increased expression of CCL2 protein] (PMID 16113518)
- IL17A protein affects the reaction [Uric Acid results in increased expression of COL1A1 mRNA] (PMID 37815028)
- IL17A protein affects the reaction [Uric Acid results in increased expression of COL1A1 protein] (PMID 37815028)
- [COL2A1 protein co-treated with Freund's Adjuvant] results in increased abundance of Uric Acid (PMID 24709313)
- Dexamethasone inhibits the reaction [[COL2A1 protein co-treated with Freund's Adjuvant] results in increased abundance of Uric Acid] (PMID 24709313)
- [geniposide co-treated with phellodendrine co-treated with magnoflorine co-treated with Chlorogenic Acid co-treated with crocin co-treated with Flavonoids co-treated with Berberine Alkaloids] inhibits the reaction [[COL2A1 protein co-treated with Freund's Adjuvant] results in increased abundance of Uric Acid] (PMID 24709313)
- Uric Acid inhibits the reaction [Glucose results in decreased expression of GNAI2 protein] (PMID 18441196)
- Uric Acid inhibits the reaction [Peroxynitrous Acid results in decreased expression of GNAI2 protein] (PMID 18055527)
- Uric Acid inhibits the reaction [S-Nitroso-N-Acetylpenicillamine results in decreased expression of GNAI2 protein] (PMID 16962941)
- Uric Acid inhibits the reaction [Glucose results in decreased expression of GNAI3 protein] (PMID 18441196)
- Uric Acid inhibits the reaction [Peroxynitrous Acid results in decreased expression of GNAI3 protein] (PMID 18055527)
- Uric Acid inhibits the reaction [S-Nitroso-N-Acetylpenicillamine results in decreased expression of GNAI3 protein] (PMID 16962941)
- IL17A protein affects the reaction [Uric Acid results in increased expression of HAVCR1 protein] (PMID 37815028)
- [Colchicine co-treated with Uric Acid] results in increased expression of IL10 protein (PMID 33894285)
- [simiaowan co-treated with Uric Acid] results in increased expression of IL10 protein (PMID 33894285)
- IL17A protein affects the reaction [Uric Acid results in increased expression of and results in increased phosphorylation of RELA protein] (PMID 37815028)
- IL17A protein affects the reaction [Uric Acid results in increased expression of IL1B mRNA] (PMID 37815028)
- IL17A protein affects the reaction [Uric Acid results in increased expression of IL1B protein] (PMID 37815028)
- IL17A protein affects the reaction [Uric Acid results in increased expression of IL6 mRNA] (PMID 37815028)
- IL17A protein affects the reaction [Uric Acid results in increased expression of IL6 protein] (PMID 37815028)
- IL17A protein affects the reaction [Uric Acid results in increased expression of TNF mRNA] (PMID 37815028)
- IL17A protein affects the reaction [Uric Acid results in increased expression of TNF protein] (PMID 37815028)
- Colchicine inhibits the reaction [Uric Acid results in increased expression of IL18 protein] (PMID 37555854)
- evodiamine inhibits the reaction [Uric Acid results in increased expression of IL18 protein] (PMID 37555854)
- Colchicine inhibits the reaction [Uric Acid results in increased expression of IL1B protein] (PMID 33894285, 37555854)
- Drugs, Chinese Herbal inhibits the reaction [Uric Acid results in increased expression of IL1B mRNA] (PMID 19655406)
- Drugs, Chinese Herbal inhibits the reaction [Uric Acid results in increased expression of IL1B protein] (PMID 19655406)
- evodiamine inhibits the reaction [Uric Acid results in increased expression of IL1B protein] (PMID 37555854)
- simiaowan inhibits the reaction [Uric Acid results in increased expression of IL1B protein] (PMID 33894285)
- Colchicine promotes the reaction [Uric Acid results in increased phosphorylation of JAK2 protein] (PMID 33894285)
- simiaowan promotes the reaction [Uric Acid results in increased phosphorylation of JAK2 protein] (PMID 33894285)
- Uric Acid inhibits the reaction [Ammonium Chloride results in increased phosphorylation of MAPK1 protein] (PMID 11923223)
- Uric Acid inhibits the reaction [Ammonium Chloride results in increased phosphorylation of MAPK3 protein] (PMID 11923223)
- Colchicine inhibits the reaction [Uric Acid results in decreased expression of NFKBIA protein] (PMID 33894285)
- simiaowan inhibits the reaction [Uric Acid results in decreased expression of NFKBIA protein] (PMID 33894285)
- Colchicine inhibits the reaction [Uric Acid results in increased expression of NLRP3 protein] (PMID 37555854)
- evodiamine inhibits the reaction [Uric Acid results in increased expression of NLRP3 protein] (PMID 37555854)
- Colchicine inhibits the reaction [Uric Acid results in increased expression of NOS2 protein] (PMID 33894285)
- simiaowan inhibits the reaction [Uric Acid results in increased expression of NOS2 protein] (PMID 33894285)
- Uric Acid inhibits the reaction [Nerve Growth Factors deficiency results in increased expression of PAWR mRNA] (PMID 10428045)
- Uric Acid inhibits the reaction [Nerve Growth Factors deficiency results in increased expression of PAWR protein] (PMID 10428045)
- Colchicine inhibits the reaction [Uric Acid results in increased expression of PYCARD protein] (PMID 37555854)
- evodiamine inhibits the reaction [Uric Acid results in increased expression of PYCARD protein] (PMID 37555854)
- Colchicine inhibits the reaction [Uric Acid results in increased phosphorylation of RELA protein] (PMID 33894285)
- Drugs, Chinese Herbal inhibits the reaction [Uric Acid results in increased localization of and results in increased activity of RELA protein] (PMID 19655406)
- simiaowan inhibits the reaction [Uric Acid results in increased phosphorylation of RELA protein] (PMID 33894285)
- Uric Acid results in increased expression of and results in increased phosphorylation of RELA protein (PMID 37815028)
- Uric Acid results in increased localization of and results in increased activity of RELA protein (PMID 19655406)
- Uric Acid inhibits the reaction [Manganese results in increased expression of SLC12A2 protein] (PMID 25817889)
- Uric Acid inhibits the reaction [Manganese results in increased phosphorylation of and results in increased activity of SLC12A2 protein] (PMID 25817889)
- Benzbromarone inhibits the reaction [SLC22A12 protein affects the transport of Uric Acid] (PMID 21074513)
- Chlorides affects the reaction [SLC22A12 protein affects the transport of Uric Acid] (PMID 21074513)
- Lactic Acid promotes the reaction [SLC22A12 protein affects the transport of Uric Acid] (PMID 21074513)
- pyrazinoic acid promotes the reaction [SLC22A12 protein affects the transport of Uric Acid] (PMID 21074513)
- SLC22A12 protein affects the transport of Uric Acid (PMID 21074513)
- [Oxonic Acid co-treated with Uric Acid] results in decreased expression of SLC22A6 protein (PMID 19605544)
- [Oxonic Acid co-treated with Uric Acid] results in decreased expression of SLC22A8 protein (PMID 19605544)
- Colchicine promotes the reaction [Uric Acid results in increased phosphorylation of STAT3 protein] (PMID 33894285)
- simiaowan promotes the reaction [Uric Acid results in increased phosphorylation of STAT3 protein] (PMID 33894285)
- Colchicine inhibits the reaction [Uric Acid results in increased expression of TNF protein] (PMID 37555854)
- Drugs, Chinese Herbal inhibits the reaction [Uric Acid results in increased expression of TNF mRNA] (PMID 19655406)
- Drugs, Chinese Herbal inhibits the reaction [Uric Acid results in increased expression of TNF protein] (PMID 19655406)
- evodiamine inhibits the reaction [Uric Acid results in increased expression of TNF protein] (PMID 37555854)
- Colchicine inhibits the reaction [Uric Acid results in increased expression of TXNIP protein] (PMID 37555854)
- evodiamine inhibits the reaction [Uric Acid results in increased expression of TXNIP protein] (PMID 37555854)
- [2,2,5,7,8-pentamethyl-1-hydroxychroman results in decreased activity of XDH protein] which results in decreased abundance of Uric Acid (PMID 21920950)
- [bisphenol F results in increased activity of XDH protein] which results in increased abundance of Uric Acid (PMID 37601897)
- XDH protein results in increased abundance of Uric Acid (PMID 17439425)

Effects on cell and tissue processes:
- Uric Acid inhibits the reaction [Amyloid beta-Peptides results in increased apoptotic process], in Cell Line, Adrenal Medulla, Chromaffin Cells (PMID 9425011)
- Uric Acid inhibits the reaction [Cytarabine results in increased apoptotic process], in Cerebral Cortex, Cells, Cultured (PMID 11461962)
- Uric Acid inhibits the reaction [ferrous sulfate results in increased apoptotic process], in Cell Line, Adrenal Medulla, Chromaffin Cells (PMID 9425011)
- Uric Acid inhibits the reaction [Nitroprusside results in increased apoptotic process], in Cell Line, Adrenal Medulla, Chromaffin Cells (PMID 9425011)
- Uric Acid inhibits the reaction [S-Nitroso-N-Acetylpenicillamine results in increased apoptotic process], in Cell Line, Adrenal Medulla, Chromaffin Cells (PMID 9425011)
- [Gallic Acid results in decreased cellular response to gamma radiation] which affects the abundance of Uric Acid, in Serum (PMID 38894622)
- [N-(4-methoxybenzyl)-N'-(5-nitro-1,3-thiazol-2-yl)urea results in decreased cellular response to gamma radiation] which affects the abundance of Uric Acid, in Serum (PMID 38894622)
- Uric Acid results in increased collagen fibril organization, in Kidney (PMID 37815028)
- IL17A protein affects the reaction [[Uric Acid affects creatinine metabolic process] which results in increased abundance of Creatinine], in Serum (PMID 37815028)
- Uric Acid affects creatinine metabolic process, in Serum (PMID 37815028)
- [Uric Acid affects creatinine metabolic process] which results in increased abundance of Creatinine, in Serum (PMID 37815028)
- Uric Acid results in increased fructose biosynthetic process, in Liver (PMID 30651350)
- [Uric Acid results in increased fructose biosynthetic process] which results in increased abundance of Fructose, in Liver (PMID 30651350)
- Uric Acid results in increased inflammatory response, in Kidney (PMID 37815028)
- Colchicine inhibits the reaction [Uric Acid results in increased leukocyte migration involved in inflammatory response], in Ankle Joint (PMID 33894285)
- Colchicine inhibits the reaction [Uric Acid results in increased leukocyte migration involved in inflammatory response], in Joints, Synovial Membrane (PMID 37555854)
- evodiamine inhibits the reaction [Uric Acid results in increased leukocyte migration involved in inflammatory response], in Joints, Synovial Membrane (PMID 37555854)
- simiaowan inhibits the reaction [Uric Acid results in increased leukocyte migration involved in inflammatory response], in Ankle Joint (PMID 33894285)
- Uric Acid results in increased leukocyte migration involved in inflammatory response, in Ankle Joint (PMID 33894285)
- Uric Acid results in increased leukocyte migration involved in inflammatory response, in Joints, Synovial Membrane (PMID 37555854)
- Colchicine inhibits the reaction [[Uric Acid results in increased lipid oxidation] which results in increased abundance of Malondialdehyde], in Serum (PMID 37555854)
- evodiamine inhibits the reaction [[Uric Acid results in increased lipid oxidation] which results in increased abundance of Malondialdehyde], in Serum (PMID 37555854)
- Uric Acid inhibits the reaction [Nerve Growth Factors deficiency results in increased lipid oxidation], in Hippocampus, Neurons, Cells, Cultured (PMID 10428045)
- Uric Acid inhibits the reaction [[Nerve Growth Factors deficiency results in increased lipid oxidation] which results in increased abundance of Thiobarbituric Acid Reactive Substances], in Hippocampus, Neurons, Cells, Cultured (PMID 10428045)
- Uric Acid results in increased lipid oxidation, in Serum (PMID 37555854)
- [Uric Acid results in increased lipid oxidation] which results in increased abundance of Malondialdehyde, in Serum (PMID 37555854)
- Uric Acid inhibits the reaction [Nitroprusside results in increased membrane lipid catabolic process], in Cell Line, Adrenal Medulla, Chromaffin Cells (PMID 9425011)
- [acetosulfame affects metabolic process] which results in increased abundance of Uric Acid, in Feces (PMID 35588986)
- [Plant Extracts affects metabolic process] which results in decreased abundance of Uric Acid, in Serum (PMID 34089294)
- Uric Acid results in increased necrotic cell death, in Ankle Joint (PMID 33894285)
- Uric Acid results in increased positive regulation of mast cell degranulation, in Kidney (PMID 36464070)
- Uric Acid inhibits the reaction [Nerve Growth Factors deficiency results in decreased positive regulation of mitochondrial membrane potential], in Hippocampus, Neurons, Cells, Cultured (PMID 10428045)
- Uric Acid inhibits the reaction [Nerve Growth Factors deficiency results in increased positive regulation of neuron apoptotic process], in Hippocampus, Neurons, Cells, Cultured (PMID 10428045)
- Uric Acid inhibits the reaction [Nerve Growth Factors deficiency results in increased positive regulation of reactive oxygen species biosynthetic process], in Hippocampus, Neurons, Cells, Cultured (PMID 10428045)
- Atorvastatin inhibits the reaction [Uric Acid affects positive regulation of superoxide anion generation], in Aorta, Thoracic (PMID 17658639)
- bis(maltolato)oxovanadium(IV) inhibits the reaction [Uric Acid affects positive regulation of superoxide anion generation], in Aorta, Thoracic (PMID 17658639)
- Glyburide inhibits the reaction [bis(maltolato)oxovanadium(IV) inhibits the reaction [Uric Acid affects positive regulation of superoxide anion generation]], in Aorta, Thoracic (PMID 17658639)
- Uric Acid affects positive regulation of superoxide anion generation, in Aorta, Thoracic (PMID 17658639)
- Atorvastatin inhibits the reaction [Uric Acid inhibits the reaction [Acetylcholine inhibits the reaction [Phenylephrine affects positive regulation of vasoconstriction]]], in Aorta, Thoracic (PMID 17658639)
- bis(maltolato)oxovanadium(IV) inhibits the reaction [Uric Acid inhibits the reaction [Acetylcholine inhibits the reaction [Phenylephrine affects positive regulation of vasoconstriction]]], in Aorta, Thoracic (PMID 17658639)
- Glyburide inhibits the reaction [bis(maltolato)oxovanadium(IV) inhibits the reaction [Uric Acid inhibits the reaction [Acetylcholine inhibits the reaction [Phenylephrine affects positive regulation of vasoconstriction]]]], in Aorta, Thoracic (PMID 17658639)
